NLRC3: pathway-derived functional interactions
Reactome functional interaction network. Organism: Homo sapiens.

- NLRC3 inhibits (-) [inhibition] IRF3, TBK1.
- NLRC3 inhibits (-) and is acted on by [activation, inhibition] DDX41, IFI16, MRE11, PRKDC, STING1, XRCC5, XRCC6.
- NLRC3 is functionally linked, without direction, to [same reaction] TREX1.